Organism: Homo sapiens

Regulation collected from pathway and interaction resources:
- E2F4 (Transcription factor E2F4) regulates transcription of [this gene product] [HTRIdb; PMID 17531812]

Intercellular roles and location: intracellular

Target: TCEAL9
Identifier: Q9UHQ7
Protein name: Transcription elongation factor A protein-like 9